Pathway figure: Yeast Magmas Ortholog Pam16 Has an Essential Function in Fermentative Growth That Involves Sphingolipid Metabolism
Paper: The Yeast Magmas Ortholog Pam16 Has an Essential Function in Fermentative Growth That Involves Sphingolipid Metabolism. Mary K. Short, et al. PLoS One. 2012;7(7):e39428. PMC3393719, F8
Text mining of the figure suggests these Homo sapiens genes: PHB2, PDA1, SQSTM1, SAP30

Caption: (A) pam16-I61N strain. Nuclear, mitochondrial, and peroxisome associated negative genetic interactions leading to a SSL phenotype are indicated in blue. These interactions demonstrate the importance of Pam16 in mitochondrial protein import, Rpd3L function in the nucleus, peroxisome biogenesis and energy metabolism. Defects in Pam16 result in rudimentary mitochondria and impaired fermentation and oxidative phosphorylation. The increase in C18αHP likely results from the Isc1 mediated breakdown of complex sphingolipids. The inability of pam16-I61N to induce peroxisomes results in decreased beta-oxidation of VLCFA. (B) pam16-I61N sur4Δ strain. Negative genetic interactions leading to a SSL phenotype are indicated in blue. Deletion of any one of five genes (red bold font) resulted in a block in the sphingolipid biosynthesis pathway (red bar) suppressing the fermentative growth defect of pam16-I61N. The pam16-I61N sur4Δ stain has morphologically restored mitochondria, increased numbers of inducible peroxisomes and wt levels of C18 alpha-hydroxy-phytoceramide. Metabolic intermediates and complex sphingolipids synthesized in the endoplasmic reticulum and Golgi are shown in bold font. Green arrows indicate changes up (increased) or down (reduced). Abbreviations: DHS: dihydrosphingosine; DHSP: dihydrosphingosine-1-phosphate; PHS: phytosphingosine; PHSP: phytosphingosine-1-phosphate; VLCFA: very long chain fatty acid.
